Text mining of the figure suggests these Homo sapiens genes: CTNNB1, NKX2-3, EDAR, SMAD5, SMAD1, TRAF3, TRAF6

Caption: Multiple signaling pathways activated by EDA including Wnt/β-catenin signaling pathway, JNK pathway, BMP/Smad pathway, and FGF pathway. BMP, bone morphogenetic protein; FGF, fibroblast growth factor; JNK, c-Jun N-terminal kinase.
Paper: Ectodysplasin A/Ectodysplasin A Receptor System and Their Roles in Multiple Diseases. Zhensheng Cai, et al. Front Physiol. 2021;12:788411. PMC8685516, F1
Pathway figure: Ectodysplasin A/Ectodysplasin A Receptor System and Their Roles in Multiple Diseases
